Text mining of the figure suggests these Homo sapiens genes: IARS1, IRS1, IRS2, IRS4, PIK3CA, PIK3CB, PIK3CD, PIK3CG, PIK3R3, PIK3R4, PIK3R5, PIK3R6, PIK3R1, PIK3R2, PDK1, PDPK1, AKT1, AKT2, AKT3, TBC1D4

Caption: Schematic of AKT signaling pathway. Insulin binding to cell surface receptors initiates the signal transduction cascade. Insulin promotes the phosphorylation of AKT which leads to glucose transporter 4 (GLUT4) translocation to the cell membrane. GLUT4 contains specialized vesicles that permit fusion with the cell membrane, allowing glucose uptake into the cell (). Abbreviations: insulin receptor substrates (IRS), phosphatidylinositol 3-kinase (PI3K), 3-phosphoinositide-dependent kinase 1 (PDK1), phosphatidylinositol-4, 5-bisphosphate (PIP2), phosphatidylinositol-3, 4, 5-triphosphate (PIP3).
Paper: Toward Development of a Diabetic Synovium Culture Model. Neeraj Sakhrani, et al. Front Bioeng Biotechnol. 2022;10:825046. PMC8899218, F1
Pathway figure: Toward Development of a Diabetic Synovium Culture Model
